Text mining of the figure suggests these Homo sapiens genes: ULK1, ATG12, TMEM41B, VMP1, ACE2, VPS39, VPS11, STX17, SNAP29, VAMP8
Text mining of the figure suggests these Mus musculus genes: Ulk1, Atg12, Tmem41b, Vmp1, Ace2, Vps39, Vps11, Rab7, Stx17, Snap29, Vamp8

Caption: Molecular mechanisms mediating the interplays between the SARS-CoV-2 replication cycle and the autophagy-lysosome pathway in the host cells. The effects of the autophagy-lysosome pathway on the viral replication cycle are shown in green and the reciprocal effects of viral proteins on the autophagy-lysosome pathway are shown in red
Paper: Friend or Foe? Implication of the autophagy-lysosome pathway in SARS-CoV-2 infection and COVID-19. Weifeng He, et al. Int J Biol Sci. 2022;18(12):4690-4703. PMC9305279, F2
Pathway figure: Friend or Foe? Implication of the autophagy-lysosome pathway in SARS-CoV-2 infection and COVID-19
